Colicin-E7 (EC 3.1.-.-): catalytic mechanism

The ColE7 endonuclease from Escherichia coli binds nucleic acids and hydrolyses a phosphodiester bond. It contains the His-metal finger motif and may function with a range of metals, although the physiological metal is thought to be Zn(II).
Reference protein: Colicin-E7 immunity protein, imm (Q03708) of Escherichia coli; Colicin-E7, colE7 (Q47112) of Escherichia coli
Reaction: RNA (poly(A)) (CHEBI:8756) + water (CHEBI:15377) => RNA (poly(A)) (CHEBI:8756) + RNA (poly(A)) (CHEBI:8756)

Mechanism proposal 1 (rating 3 of 3): A water nucleophile is polarised by His 545, which acts as a general base to generate hydroxide. An non-bridging oxygen of the scissile phosphodiester group coordinates to Zn(II), making the phosphorus more electrophilic. Hydroxide attacks the scissile phosphodiester bond. Zn(II) stabilises the charge build-up in the pentacovalent transition state. The transition state collapses upon protonation of the leaving group oxygen by Arg 447, with Zn(II) stabilising the charge on the terminal 3' hydroxyl cleavage product.
Step 1. His545 abstracts a proton from a water which activates it to nucleophilically attack the phosphate.
Step 2. Arg447 protonates the leaving group oxygen which initiates an elimination from the oxyanion and results the cleavage if the phosphodiester bond. Arg447 is reprotonated by His545.
Chemical components: bimolecular nucleophilic addition, native state of enzyme regenerated, overall product formed, unimolecular elimination by the conjugate base, decoordination from a metal ion, intermediate collapse, coordination to a metal ion, overall reactant used, intermediate formation, proton transfer
References: Crystal structural analysis and metal-dependent stability and activity studies of the ColE7 endonuclease domain in complex with DNA/Zn2+ or inhibitor/Ni2+ (PMID:16434744); Substrate binding activates the designed triple mutant of the colicin E7 metallonuclease. (PMID:25156149); Fine tuning of the catalytic activity of colicin E7 nuclease domain by systematic N-terminal mutations. (PMID:24895333); A new insight into the zinc-dependent DNA-cleavage by the colicin E7 nuclease: a crystallographic and computational study. (PMID:25179124); The role of the N-terminal loop in the function of the colicin E7 nuclease domain. (PMID:23334162)

Catalytic residues:
- His573 (His573 in PDB 1znv chain B, CATH 3.90.540.10): metal ligand
- His569 (His569 in PDB 1znv chain B, CATH 3.90.540.10): metal ligand
- Arg447 (ArgNone in PDB 1znv chain B): electrostatic stabiliser, proton acceptor, proton donor, proton relay
- His544 (His544 in PDB 1znv chain B, CATH 3.90.540.10): metal ligand
- His545 (Glu545 in PDB 1znv chain B, CATH 3.90.540.10): proton acceptor, proton donor
